Drug group: Gastric mucosal protectant
KEGG drug group DG02008

Class:
- Gastrointestinal agent
- DG01975  Agents for peptic ulcer

Members:
- Sucralfate
- C07314  Sucralfate
- D00446  Sucralfate (USP/INN); Sucralfate hydrate (JP19)  <JP/US>
- D00177  Methylmethionine sulfonium chloride (JAN)  <JP>
- D01529  Gefarnate (JP19/INN)
- D01306  Troxipide (JP19/INN)
- Alginic acid
- D02324  Alginic acid (NF)
- D03336  Sodium alginate (JAN/NF)  <JP>
- D08977  Potassium alginate (NF)
- D01121  Rebamipide (JP19/INN)  <JP>
- D01827  Teprenone (JP19/INN)  <JP>
- D00015  Glutamine (USP); L-Glutamine (JP19)  <US>
- D02706  Sodium gualenate hydrate (JAN)  <JP>
- Ecabet
- D07885  Ecabet (INN)
- D01991  Ecabet sodium hydrate (JP19)
- Cetraxate
- D07663  Cetraxate (INN)
- D02266  Cetraxate hydrochloride (JP19/USAN)  <JP>
- Irsogladine
- D08087  Irsogladine (INN)
- D01658  Irsogladine maleate (JP19)  <JP>
- Benexate
- D07506  Benexate (INN)
- D02452  Benexate hydrochloride betadex (JAN)  <JP>
- D01611  Polaprezinc (JP19/INN)  <JP>
- D01956  Sofalcone (JAN)
- D02033  Aldioxa (JP19/USAN/INN)  <JP>
- D03366  Egualen sodium hydrate (JAN)  <JP>
- D04363  Azulene sulfonate sodium and L-glutamine  <JP>
- D04372  Deproteinized serum
